Curated chemical-gene interactions, Comparative Toxicogenomics Database (part 20 of 37)
Organism: Homo sapiens

- [NOG protein co-treated with the compound co-treated with dorsomorphin co-treated with 4-(5-benzo(1,3)dioxol-5-yl-4-pyridin-2-yl-1H-imidazol-2-yl)benzamide] results in decreased expression of KCNK10 mRNA (PMID 27188386)
- [NOG protein co-treated with the compound co-treated with dorsomorphin co-treated with 4-(5-benzo(1,3)dioxol-5-yl-4-pyridin-2-yl-1H-imidazol-2-yl)benzamide] results in increased expression of KCNK5 mRNA (PMID 27188386)
- [NOG protein co-treated with the compound co-treated with dorsomorphin co-treated with 4-(5-benzo(1,3)dioxol-5-yl-4-pyridin-2-yl-1H-imidazol-2-yl)benzamide] results in increased expression of KCNK6 mRNA (PMID 27188386)
- [NOG protein co-treated with the compound co-treated with dorsomorphin co-treated with 4-(5-benzo(1,3)dioxol-5-yl-4-pyridin-2-yl-1H-imidazol-2-yl)benzamide] results in increased expression of KCNMB4 mRNA (PMID 27188386)
- [NOG protein co-treated with the compound co-treated with dorsomorphin co-treated with 4-(5-benzo(1,3)dioxol-5-yl-4-pyridin-2-yl-1H-imidazol-2-yl)benzamide] results in increased expression of KCNN2 mRNA (PMID 27188386)
- [NOG protein co-treated with the compound co-treated with dorsomorphin co-treated with 4-(5-benzo(1,3)dioxol-5-yl-4-pyridin-2-yl-1H-imidazol-2-yl)benzamide] results in increased expression of KCNQ1 mRNA (PMID 27188386)
- [NOG protein co-treated with the compound co-treated with dorsomorphin co-treated with 4-(5-benzo(1,3)dioxol-5-yl-4-pyridin-2-yl-1H-imidazol-2-yl)benzamide] results in increased expression of KCNS3 mRNA (PMID 27188386)
- [NOG protein co-treated with the compound co-treated with dorsomorphin co-treated with 4-(5-benzo(1,3)dioxol-5-yl-4-pyridin-2-yl-1H-imidazol-2-yl)benzamide] results in increased expression of KCNV1 mRNA (PMID 27188386)
- [NOG protein co-treated with the compound co-treated with dorsomorphin co-treated with 4-(5-benzo(1,3)dioxol-5-yl-4-pyridin-2-yl-1H-imidazol-2-yl)benzamide] results in increased expression of KCTD1 mRNA (PMID 27188386)
- [NOG protein co-treated with the compound co-treated with dorsomorphin co-treated with 4-(5-benzo(1,3)dioxol-5-yl-4-pyridin-2-yl-1H-imidazol-2-yl)benzamide] results in decreased expression of KCTD11 mRNA (PMID 27188386)
- [NOG protein co-treated with the compound co-treated with dorsomorphin co-treated with 4-(5-benzo(1,3)dioxol-5-yl-4-pyridin-2-yl-1H-imidazol-2-yl)benzamide] results in increased expression of KCTD12 mRNA (PMID 27188386)
- [NOG protein co-treated with the compound co-treated with dorsomorphin co-treated with 4-(5-benzo(1,3)dioxol-5-yl-4-pyridin-2-yl-1H-imidazol-2-yl)benzamide] results in increased expression of KCTD14 mRNA (PMID 27188386)
- [NOG protein co-treated with the compound co-treated with dorsomorphin co-treated with 4-(5-benzo(1,3)dioxol-5-yl-4-pyridin-2-yl-1H-imidazol-2-yl)benzamide] results in decreased expression of KCTD15 mRNA (PMID 27188386)
- [NOG protein co-treated with the compound co-treated with dorsomorphin co-treated with 4-(5-benzo(1,3)dioxol-5-yl-4-pyridin-2-yl-1H-imidazol-2-yl)benzamide] results in increased expression of KDELR2 mRNA (PMID 27188386)
- [Hydralazine co-treated with the compound] results in increased expression of KDELR3 mRNA (PMID 17183730)
- [NOG protein co-treated with the compound co-treated with dorsomorphin co-treated with 4-(5-benzo(1,3)dioxol-5-yl-4-pyridin-2-yl-1H-imidazol-2-yl)benzamide] results in increased expression of KDF1 mRNA (PMID 27188386)
- [the compound co-treated with Arsenic Trioxide] results in increased expression of KDM1A mRNA (PMID 25815518)
- [the compound co-treated with Arsenic Trioxide] results in increased expression of KDM1A protein (PMID 25815518)
- [NOG protein co-treated with the compound co-treated with dorsomorphin co-treated with 4-(5-benzo(1,3)dioxol-5-yl-4-pyridin-2-yl-1H-imidazol-2-yl)benzamide] results in decreased expression of KDM2B mRNA (PMID 27188386)
- [NOG protein co-treated with the compound co-treated with dorsomorphin co-treated with 4-(5-benzo(1,3)dioxol-5-yl-4-pyridin-2-yl-1H-imidazol-2-yl)benzamide] results in decreased expression of KDM4B mRNA (PMID 27188386)
- [NOG protein co-treated with the compound co-treated with dorsomorphin co-treated with 4-(5-benzo(1,3)dioxol-5-yl-4-pyridin-2-yl-1H-imidazol-2-yl)benzamide] results in increased expression of KDM4C mRNA (PMID 27188386)
- [NOG protein co-treated with the compound co-treated with dorsomorphin co-treated with 4-(5-benzo(1,3)dioxol-5-yl-4-pyridin-2-yl-1H-imidazol-2-yl)benzamide] results in decreased expression of KDM4D mRNA (PMID 27188386)
- [NOG protein co-treated with the compound co-treated with dorsomorphin co-treated with 4-(5-benzo(1,3)dioxol-5-yl-4-pyridin-2-yl-1H-imidazol-2-yl)benzamide] results in decreased expression of KDM5C mRNA (PMID 27188386)
- [NOG protein co-treated with the compound co-treated with dorsomorphin co-treated with 4-(5-benzo(1,3)dioxol-5-yl-4-pyridin-2-yl-1H-imidazol-2-yl)benzamide] results in decreased expression of KDM6B mRNA (PMID 27188386)
- [NOG protein co-treated with the compound co-treated with dorsomorphin co-treated with 4-(5-benzo(1,3)dioxol-5-yl-4-pyridin-2-yl-1H-imidazol-2-yl)benzamide] results in decreased expression of KDM8 mRNA (PMID 27188386)
- [NOG protein co-treated with the compound co-treated with dorsomorphin co-treated with 4-(5-benzo(1,3)dioxol-5-yl-4-pyridin-2-yl-1H-imidazol-2-yl)benzamide] results in increased expression of KHK mRNA (PMID 27188386)
- [NOG protein co-treated with the compound co-treated with dorsomorphin co-treated with 4-(5-benzo(1,3)dioxol-5-yl-4-pyridin-2-yl-1H-imidazol-2-yl)benzamide] results in increased expression of KIAA0040 mRNA (PMID 27188386)
- [NOG protein co-treated with the compound co-treated with dorsomorphin co-treated with 4-(5-benzo(1,3)dioxol-5-yl-4-pyridin-2-yl-1H-imidazol-2-yl)benzamide] results in increased expression of KIAA0408 mRNA (PMID 27188386)
- [Hydralazine co-treated with the compound] results in increased expression of KIAA0586 mRNA (PMID 17183730)
- [NOG protein co-treated with the compound co-treated with dorsomorphin co-treated with 4-(5-benzo(1,3)dioxol-5-yl-4-pyridin-2-yl-1H-imidazol-2-yl)benzamide] results in increased expression of KIAA0930 mRNA (PMID 27188386)
- [NOG protein co-treated with the compound co-treated with dorsomorphin co-treated with 4-(5-benzo(1,3)dioxol-5-yl-4-pyridin-2-yl-1H-imidazol-2-yl)benzamide] results in decreased expression of KIAA1191 mRNA (PMID 27188386)
- [Hydralazine co-treated with the compound] results in increased expression of KIAA1217 mRNA (PMID 17183730)
- [NOG protein co-treated with the compound co-treated with dorsomorphin co-treated with 4-(5-benzo(1,3)dioxol-5-yl-4-pyridin-2-yl-1H-imidazol-2-yl)benzamide] results in decreased expression of KIAA1958 mRNA (PMID 27188386)
- [NOG protein co-treated with the compound co-treated with dorsomorphin co-treated with 4-(5-benzo(1,3)dioxol-5-yl-4-pyridin-2-yl-1H-imidazol-2-yl)benzamide] results in decreased expression of KIF13A mRNA (PMID 27188386)
- [NOG protein co-treated with the compound co-treated with dorsomorphin co-treated with 4-(5-benzo(1,3)dioxol-5-yl-4-pyridin-2-yl-1H-imidazol-2-yl)benzamide] results in increased expression of KIF16B mRNA (PMID 27188386)
- [NOG protein co-treated with the compound co-treated with dorsomorphin co-treated with 4-(5-benzo(1,3)dioxol-5-yl-4-pyridin-2-yl-1H-imidazol-2-yl)benzamide] results in decreased expression of KIF25-AS1 mRNA (PMID 27188386)
- [NOG protein co-treated with the compound co-treated with dorsomorphin co-treated with 4-(5-benzo(1,3)dioxol-5-yl-4-pyridin-2-yl-1H-imidazol-2-yl)benzamide] results in decreased expression of KIF26A mRNA (PMID 27188386)
- [NOG protein co-treated with the compound co-treated with dorsomorphin co-treated with 4-(5-benzo(1,3)dioxol-5-yl-4-pyridin-2-yl-1H-imidazol-2-yl)benzamide] results in decreased expression of KIF28P mRNA (PMID 27188386)
- [NOG protein co-treated with the compound co-treated with dorsomorphin co-treated with 4-(5-benzo(1,3)dioxol-5-yl-4-pyridin-2-yl-1H-imidazol-2-yl)benzamide] results in decreased expression of KIF3C mRNA (PMID 27188386)
- [NOG protein co-treated with the compound co-treated with dorsomorphin co-treated with 4-(5-benzo(1,3)dioxol-5-yl-4-pyridin-2-yl-1H-imidazol-2-yl)benzamide] results in increased expression of KIF6 mRNA (PMID 27188386)
- [NOG protein co-treated with the compound co-treated with dorsomorphin co-treated with 4-(5-benzo(1,3)dioxol-5-yl-4-pyridin-2-yl-1H-imidazol-2-yl)benzamide] results in increased expression of KIFAP3 mRNA (PMID 27188386)
- [NOG protein co-treated with the compound co-treated with dorsomorphin co-treated with 4-(5-benzo(1,3)dioxol-5-yl-4-pyridin-2-yl-1H-imidazol-2-yl)benzamide] results in increased expression of KIFC2 mRNA (PMID 27188386)
- [NOG protein co-treated with the compound co-treated with dorsomorphin co-treated with 4-(5-benzo(1,3)dioxol-5-yl-4-pyridin-2-yl-1H-imidazol-2-yl)benzamide] results in decreased expression of KIRREL1 mRNA (PMID 27188386)
- [NOG protein co-treated with the compound co-treated with dorsomorphin co-treated with 4-(5-benzo(1,3)dioxol-5-yl-4-pyridin-2-yl-1H-imidazol-2-yl)benzamide] results in increased expression of KIRREL3 mRNA (PMID 27188386)
- [NOG protein co-treated with the compound co-treated with dorsomorphin co-treated with 4-(5-benzo(1,3)dioxol-5-yl-4-pyridin-2-yl-1H-imidazol-2-yl)benzamide] results in increased expression of KISS1R mRNA (PMID 27188386)
- [NOG protein co-treated with the compound co-treated with dorsomorphin co-treated with 4-(5-benzo(1,3)dioxol-5-yl-4-pyridin-2-yl-1H-imidazol-2-yl)benzamide] results in increased expression of KIT mRNA (PMID 27188386)
- [NOG protein co-treated with the compound co-treated with dorsomorphin co-treated with 4-(5-benzo(1,3)dioxol-5-yl-4-pyridin-2-yl-1H-imidazol-2-yl)benzamide] results in increased expression of KITLG mRNA (PMID 27188386)
- [NOG protein co-treated with the compound co-treated with dorsomorphin co-treated with 4-(5-benzo(1,3)dioxol-5-yl-4-pyridin-2-yl-1H-imidazol-2-yl)benzamide] results in decreased expression of KIZ mRNA (PMID 27188386)
- [NOG protein co-treated with the compound co-treated with dorsomorphin co-treated with 4-(5-benzo(1,3)dioxol-5-yl-4-pyridin-2-yl-1H-imidazol-2-yl)benzamide] results in decreased expression of KLF11 mRNA (PMID 27188386)
- [NOG protein co-treated with the compound co-treated with dorsomorphin co-treated with 4-(5-benzo(1,3)dioxol-5-yl-4-pyridin-2-yl-1H-imidazol-2-yl)benzamide] results in increased expression of KLF12 mRNA (PMID 27188386)
- [NOG protein co-treated with the compound co-treated with dorsomorphin co-treated with 4-(5-benzo(1,3)dioxol-5-yl-4-pyridin-2-yl-1H-imidazol-2-yl)benzamide] results in increased expression of KLF15 mRNA (PMID 27188386)
- [NOG protein co-treated with the compound co-treated with dorsomorphin co-treated with 4-(5-benzo(1,3)dioxol-5-yl-4-pyridin-2-yl-1H-imidazol-2-yl)benzamide] results in decreased expression of KLF3 mRNA (PMID 27188386)
- [NOG protein co-treated with the compound co-treated with dorsomorphin co-treated with 4-(5-benzo(1,3)dioxol-5-yl-4-pyridin-2-yl-1H-imidazol-2-yl)benzamide] results in decreased expression of KLF3-AS1 mRNA (PMID 27188386)
- [NOG protein co-treated with the compound co-treated with dorsomorphin co-treated with 4-(5-benzo(1,3)dioxol-5-yl-4-pyridin-2-yl-1H-imidazol-2-yl)benzamide] results in increased expression of KLF4 mRNA (PMID 27188386)
- [NOG protein co-treated with the compound co-treated with dorsomorphin co-treated with 4-(5-benzo(1,3)dioxol-5-yl-4-pyridin-2-yl-1H-imidazol-2-yl)benzamide] results in increased expression of KLF5 mRNA (PMID 27188386)
- [Hydralazine co-treated with the compound] results in increased expression of KLF6 mRNA (PMID 17183730)
- [NOG protein co-treated with the compound co-treated with dorsomorphin co-treated with 4-(5-benzo(1,3)dioxol-5-yl-4-pyridin-2-yl-1H-imidazol-2-yl)benzamide] results in increased expression of KLF6 mRNA (PMID 27188386)
- [NOG protein co-treated with the compound co-treated with dorsomorphin co-treated with 4-(5-benzo(1,3)dioxol-5-yl-4-pyridin-2-yl-1H-imidazol-2-yl)benzamide] results in increased expression of KLF9 mRNA (PMID 27188386)
- [NOG protein co-treated with the compound co-treated with dorsomorphin co-treated with 4-(5-benzo(1,3)dioxol-5-yl-4-pyridin-2-yl-1H-imidazol-2-yl)benzamide] results in increased expression of KLHDC7A mRNA (PMID 27188386)
- [NOG protein co-treated with the compound co-treated with dorsomorphin co-treated with 4-(5-benzo(1,3)dioxol-5-yl-4-pyridin-2-yl-1H-imidazol-2-yl)benzamide] results in decreased expression of KLHDC8A mRNA (PMID 27188386)
- [NOG protein co-treated with the compound co-treated with dorsomorphin co-treated with 4-(5-benzo(1,3)dioxol-5-yl-4-pyridin-2-yl-1H-imidazol-2-yl)benzamide] results in decreased expression of KLHDC8B mRNA (PMID 27188386)
- [NOG protein co-treated with the compound co-treated with dorsomorphin co-treated with 4-(5-benzo(1,3)dioxol-5-yl-4-pyridin-2-yl-1H-imidazol-2-yl)benzamide] results in decreased expression of KLHL14 mRNA (PMID 27188386)
- [NOG protein co-treated with the compound co-treated with dorsomorphin co-treated with 4-(5-benzo(1,3)dioxol-5-yl-4-pyridin-2-yl-1H-imidazol-2-yl)benzamide] results in increased expression of KLHL21 mRNA (PMID 27188386)
- [Hydralazine co-treated with the compound] results in increased expression of KLHL23 mRNA (PMID 17183730)
- [NOG protein co-treated with the compound co-treated with dorsomorphin co-treated with 4-(5-benzo(1,3)dioxol-5-yl-4-pyridin-2-yl-1H-imidazol-2-yl)benzamide] results in decreased expression of KLHL24 mRNA (PMID 27188386)
- [NOG protein co-treated with the compound co-treated with dorsomorphin co-treated with 4-(5-benzo(1,3)dioxol-5-yl-4-pyridin-2-yl-1H-imidazol-2-yl)benzamide] results in increased expression of KLHL29 mRNA (PMID 27188386)
- [NOG protein co-treated with the compound co-treated with dorsomorphin co-treated with 4-(5-benzo(1,3)dioxol-5-yl-4-pyridin-2-yl-1H-imidazol-2-yl)benzamide] results in increased expression of KLHL4 mRNA (PMID 27188386)
- [NOG protein co-treated with the compound co-treated with dorsomorphin co-treated with 4-(5-benzo(1,3)dioxol-5-yl-4-pyridin-2-yl-1H-imidazol-2-yl)benzamide] results in increased expression of KLHL41 mRNA (PMID 27188386)
- [Hydralazine co-treated with the compound] results in increased expression of KLHL9 mRNA (PMID 17183730)
- [NOG protein co-treated with the compound co-treated with dorsomorphin co-treated with 4-(5-benzo(1,3)dioxol-5-yl-4-pyridin-2-yl-1H-imidazol-2-yl)benzamide] results in increased expression of KLKB1 mRNA (PMID 27188386)
- [NOG protein co-treated with the compound co-treated with dorsomorphin co-treated with 4-(5-benzo(1,3)dioxol-5-yl-4-pyridin-2-yl-1H-imidazol-2-yl)benzamide] results in increased expression of KLRG2 mRNA (PMID 27188386)
- [NOG protein co-treated with the compound co-treated with dorsomorphin co-treated with 4-(5-benzo(1,3)dioxol-5-yl-4-pyridin-2-yl-1H-imidazol-2-yl)benzamide] results in decreased expression of KMT2A mRNA (PMID 27188386)
- [NOG protein co-treated with the compound co-treated with dorsomorphin co-treated with 4-(5-benzo(1,3)dioxol-5-yl-4-pyridin-2-yl-1H-imidazol-2-yl)benzamide] results in decreased expression of KMT5B mRNA (PMID 27188386)
- [NOG protein co-treated with the compound co-treated with dorsomorphin co-treated with 4-(5-benzo(1,3)dioxol-5-yl-4-pyridin-2-yl-1H-imidazol-2-yl)benzamide] results in decreased expression of KPNA5 mRNA (PMID 27188386)
- [NOG protein co-treated with the compound co-treated with dorsomorphin co-treated with 4-(5-benzo(1,3)dioxol-5-yl-4-pyridin-2-yl-1H-imidazol-2-yl)benzamide] results in increased expression of KREMEN1 mRNA (PMID 27188386)
- [Hydralazine co-treated with the compound] results in decreased expression of KRT17 mRNA (PMID 17183730)
- [NOG protein co-treated with the compound co-treated with dorsomorphin co-treated with 4-(5-benzo(1,3)dioxol-5-yl-4-pyridin-2-yl-1H-imidazol-2-yl)benzamide] results in increased expression of KRT18 mRNA (PMID 27188386)
- [NOG protein co-treated with the compound co-treated with dorsomorphin co-treated with 4-(5-benzo(1,3)dioxol-5-yl-4-pyridin-2-yl-1H-imidazol-2-yl)benzamide] results in increased expression of KRT19 mRNA (PMID 27188386)
- [NOG protein co-treated with the compound co-treated with dorsomorphin co-treated with 4-(5-benzo(1,3)dioxol-5-yl-4-pyridin-2-yl-1H-imidazol-2-yl)benzamide] results in increased expression of KRT222 mRNA (PMID 27188386)
- [NOG protein co-treated with the compound co-treated with dorsomorphin co-treated with 4-(5-benzo(1,3)dioxol-5-yl-4-pyridin-2-yl-1H-imidazol-2-yl)benzamide] results in increased expression of KRT23 mRNA (PMID 27188386)
- [NOG protein co-treated with the compound co-treated with dorsomorphin co-treated with 4-(5-benzo(1,3)dioxol-5-yl-4-pyridin-2-yl-1H-imidazol-2-yl)benzamide] results in increased expression of KRT7 mRNA (PMID 27188386)
- [NOG protein co-treated with the compound co-treated with dorsomorphin co-treated with 4-(5-benzo(1,3)dioxol-5-yl-4-pyridin-2-yl-1H-imidazol-2-yl)benzamide] results in increased expression of KRT8 mRNA (PMID 27188386)
- [Hydralazine co-treated with the compound] results in increased expression of KRTAP4-7 mRNA (PMID 17183730)
- [NOG protein co-treated with the compound co-treated with dorsomorphin co-treated with 4-(5-benzo(1,3)dioxol-5-yl-4-pyridin-2-yl-1H-imidazol-2-yl)benzamide] results in increased expression of KYNU mRNA (PMID 27188386)
- [NOG protein co-treated with the compound co-treated with dorsomorphin co-treated with 4-(5-benzo(1,3)dioxol-5-yl-4-pyridin-2-yl-1H-imidazol-2-yl)benzamide] results in increased expression of L1CAM mRNA (PMID 27188386)
- [NOG protein co-treated with the compound co-treated with dorsomorphin co-treated with 4-(5-benzo(1,3)dioxol-5-yl-4-pyridin-2-yl-1H-imidazol-2-yl)benzamide] results in increased expression of L1TD1 mRNA (PMID 27188386)
- [NOG protein co-treated with the compound co-treated with dorsomorphin co-treated with 4-(5-benzo(1,3)dioxol-5-yl-4-pyridin-2-yl-1H-imidazol-2-yl)benzamide] results in decreased expression of L3MBTL1 mRNA (PMID 27188386)
- [NOG protein co-treated with the compound co-treated with dorsomorphin co-treated with 4-(5-benzo(1,3)dioxol-5-yl-4-pyridin-2-yl-1H-imidazol-2-yl)benzamide] results in increased expression of LACC1 mRNA (PMID 27188386)
- [NOG protein co-treated with the compound co-treated with dorsomorphin co-treated with 4-(5-benzo(1,3)dioxol-5-yl-4-pyridin-2-yl-1H-imidazol-2-yl)benzamide] results in increased expression of LACTB mRNA (PMID 27188386)
- [NOG protein co-treated with the compound co-treated with dorsomorphin co-treated with 4-(5-benzo(1,3)dioxol-5-yl-4-pyridin-2-yl-1H-imidazol-2-yl)benzamide] results in increased expression of LAMA2 mRNA (PMID 27188386)
- [NOG protein co-treated with the compound co-treated with dorsomorphin co-treated with 4-(5-benzo(1,3)dioxol-5-yl-4-pyridin-2-yl-1H-imidazol-2-yl)benzamide] results in decreased expression of LAMB2P1 mRNA (PMID 27188386)
- [NOG protein co-treated with the compound co-treated with dorsomorphin co-treated with 4-(5-benzo(1,3)dioxol-5-yl-4-pyridin-2-yl-1H-imidazol-2-yl)benzamide] results in increased expression of LAMC2 mRNA (PMID 27188386)
- [NOG protein co-treated with the compound co-treated with dorsomorphin co-treated with 4-(5-benzo(1,3)dioxol-5-yl-4-pyridin-2-yl-1H-imidazol-2-yl)benzamide] results in increased expression of LAMP1 mRNA (PMID 27188386)
- [NOG protein co-treated with the compound co-treated with dorsomorphin co-treated with 4-(5-benzo(1,3)dioxol-5-yl-4-pyridin-2-yl-1H-imidazol-2-yl)benzamide] results in increased expression of LAMP2 mRNA (PMID 27188386)
- [NOG protein co-treated with the compound co-treated with dorsomorphin co-treated with 4-(5-benzo(1,3)dioxol-5-yl-4-pyridin-2-yl-1H-imidazol-2-yl)benzamide] results in increased expression of LAMP3 mRNA (PMID 27188386)
- [NOG protein co-treated with the compound co-treated with dorsomorphin co-treated with 4-(5-benzo(1,3)dioxol-5-yl-4-pyridin-2-yl-1H-imidazol-2-yl)benzamide] results in increased expression of LARP1B mRNA (PMID 27188386)
- [NOG protein co-treated with the compound co-treated with dorsomorphin co-treated with 4-(5-benzo(1,3)dioxol-5-yl-4-pyridin-2-yl-1H-imidazol-2-yl)benzamide] results in increased expression of LARP6 mRNA (PMID 27188386)
- [NOG protein co-treated with the compound co-treated with dorsomorphin co-treated with 4-(5-benzo(1,3)dioxol-5-yl-4-pyridin-2-yl-1H-imidazol-2-yl)benzamide] results in decreased expression of LARS1 mRNA (PMID 27188386)
- [Hydralazine co-treated with the compound] results in increased expression of LASP1 mRNA (PMID 17183730)
- [NOG protein co-treated with the compound co-treated with dorsomorphin co-treated with 4-(5-benzo(1,3)dioxol-5-yl-4-pyridin-2-yl-1H-imidazol-2-yl)benzamide] results in increased expression of LAYN mRNA (PMID 27188386)
- [NOG protein co-treated with the compound co-treated with dorsomorphin co-treated with 4-(5-benzo(1,3)dioxol-5-yl-4-pyridin-2-yl-1H-imidazol-2-yl)benzamide] results in increased expression of LCP2 mRNA (PMID 27188386)
- [NOG protein co-treated with the compound co-treated with dorsomorphin co-treated with 4-(5-benzo(1,3)dioxol-5-yl-4-pyridin-2-yl-1H-imidazol-2-yl)benzamide] results in decreased expression of LCTL mRNA (PMID 27188386)
- [NOG protein co-treated with the compound co-treated with dorsomorphin co-treated with 4-(5-benzo(1,3)dioxol-5-yl-4-pyridin-2-yl-1H-imidazol-2-yl)benzamide] results in increased expression of LDB2 mRNA (PMID 27188386)
- [NOG protein co-treated with the compound co-treated with dorsomorphin co-treated with 4-(5-benzo(1,3)dioxol-5-yl-4-pyridin-2-yl-1H-imidazol-2-yl)benzamide] results in increased expression of LDHA mRNA (PMID 27188386)
- [NOG protein co-treated with the compound co-treated with dorsomorphin co-treated with 4-(5-benzo(1,3)dioxol-5-yl-4-pyridin-2-yl-1H-imidazol-2-yl)benzamide] results in decreased expression of LDLRAD3 mRNA (PMID 27188386)
- [NOG protein co-treated with the compound co-treated with dorsomorphin co-treated with 4-(5-benzo(1,3)dioxol-5-yl-4-pyridin-2-yl-1H-imidazol-2-yl)benzamide] results in increased expression of LDLRAP1 mRNA (PMID 27188386)
- [Hydralazine co-treated with the compound] results in increased expression of LEF1 mRNA (PMID 17183730)
- [NOG protein co-treated with the compound co-treated with dorsomorphin co-treated with 4-(5-benzo(1,3)dioxol-5-yl-4-pyridin-2-yl-1H-imidazol-2-yl)benzamide] results in decreased expression of LEMD1 mRNA (PMID 27188386)
- [NOG protein co-treated with the compound co-treated with dorsomorphin co-treated with 4-(5-benzo(1,3)dioxol-5-yl-4-pyridin-2-yl-1H-imidazol-2-yl)benzamide] results in decreased expression of LFNG mRNA (PMID 27188386)
- [Hydralazine co-treated with the compound] results in increased expression of LGALS1 mRNA (PMID 17183730)
- [NOG protein co-treated with the compound co-treated with dorsomorphin co-treated with 4-(5-benzo(1,3)dioxol-5-yl-4-pyridin-2-yl-1H-imidazol-2-yl)benzamide] results in increased expression of LGALS1 mRNA (PMID 27188386)
- [Hydralazine co-treated with the compound] results in increased expression of LGALS2 mRNA (PMID 17183730)
- [NOG protein co-treated with the compound co-treated with dorsomorphin co-treated with 4-(5-benzo(1,3)dioxol-5-yl-4-pyridin-2-yl-1H-imidazol-2-yl)benzamide] results in increased expression of LGALS3 mRNA (PMID 27188386)
- [NOG protein co-treated with the compound co-treated with dorsomorphin co-treated with 4-(5-benzo(1,3)dioxol-5-yl-4-pyridin-2-yl-1H-imidazol-2-yl)benzamide] results in decreased expression of LGALS3BP mRNA (PMID 27188386)
- [NOG protein co-treated with the compound co-treated with dorsomorphin co-treated with 4-(5-benzo(1,3)dioxol-5-yl-4-pyridin-2-yl-1H-imidazol-2-yl)benzamide] results in increased expression of LGALS8 mRNA (PMID 27188386)
- [NOG protein co-treated with the compound co-treated with dorsomorphin co-treated with 4-(5-benzo(1,3)dioxol-5-yl-4-pyridin-2-yl-1H-imidazol-2-yl)benzamide] results in decreased expression of LGI1 mRNA (PMID 27188386)
- [Hydralazine co-treated with the compound] results in increased expression of LGR4 mRNA (PMID 17183730)
- [NOG protein co-treated with the compound co-treated with dorsomorphin co-treated with 4-(5-benzo(1,3)dioxol-5-yl-4-pyridin-2-yl-1H-imidazol-2-yl)benzamide] results in decreased expression of LGR5 mRNA (PMID 27188386)
- [Hydralazine co-treated with the compound] results in increased expression of LHFPL5 mRNA (PMID 17183730)
- [NOG protein co-treated with the compound co-treated with dorsomorphin co-treated with 4-(5-benzo(1,3)dioxol-5-yl-4-pyridin-2-yl-1H-imidazol-2-yl)benzamide] results in increased expression of LHFPL6 mRNA (PMID 27188386)
- [NOG protein co-treated with the compound co-treated with dorsomorphin co-treated with 4-(5-benzo(1,3)dioxol-5-yl-4-pyridin-2-yl-1H-imidazol-2-yl)benzamide] results in decreased expression of LHX2 mRNA (PMID 27188386)
- [NOG protein co-treated with the compound co-treated with dorsomorphin co-treated with 4-(5-benzo(1,3)dioxol-5-yl-4-pyridin-2-yl-1H-imidazol-2-yl)benzamide] results in increased expression of LHX8 mRNA (PMID 27188386)
- [NOG protein co-treated with the compound co-treated with dorsomorphin co-treated with 4-(5-benzo(1,3)dioxol-5-yl-4-pyridin-2-yl-1H-imidazol-2-yl)benzamide] results in increased expression of LIFR mRNA (PMID 27188386)
- [NOG protein co-treated with the compound co-treated with dorsomorphin co-treated with 4-(5-benzo(1,3)dioxol-5-yl-4-pyridin-2-yl-1H-imidazol-2-yl)benzamide] results in decreased expression of LIG3 mRNA (PMID 27188386)
- [NOG protein co-treated with the compound co-treated with dorsomorphin co-treated with 4-(5-benzo(1,3)dioxol-5-yl-4-pyridin-2-yl-1H-imidazol-2-yl)benzamide] results in decreased expression of LIM2 mRNA (PMID 27188386)
- [NOG protein co-treated with the compound co-treated with dorsomorphin co-treated with 4-(5-benzo(1,3)dioxol-5-yl-4-pyridin-2-yl-1H-imidazol-2-yl)benzamide] results in increased expression of LIMCH1 mRNA (PMID 27188386)
- [Hydralazine co-treated with the compound] results in increased expression of LIN37 mRNA (PMID 17183730)
- [NOG protein co-treated with the compound co-treated with dorsomorphin co-treated with 4-(5-benzo(1,3)dioxol-5-yl-4-pyridin-2-yl-1H-imidazol-2-yl)benzamide] results in increased expression of LINC00342 mRNA (PMID 27188386)
- [NOG protein co-treated with the compound co-treated with dorsomorphin co-treated with 4-(5-benzo(1,3)dioxol-5-yl-4-pyridin-2-yl-1H-imidazol-2-yl)benzamide] results in increased expression of LINC00472 mRNA (PMID 27188386)
- [NOG protein co-treated with the compound co-treated with dorsomorphin co-treated with 4-(5-benzo(1,3)dioxol-5-yl-4-pyridin-2-yl-1H-imidazol-2-yl)benzamide] results in increased expression of LINC00491 mRNA (PMID 27188386)
- [NOG protein co-treated with the compound co-treated with dorsomorphin co-treated with 4-(5-benzo(1,3)dioxol-5-yl-4-pyridin-2-yl-1H-imidazol-2-yl)benzamide] results in decreased expression of LINC00515 mRNA (PMID 27188386)
- [NOG protein co-treated with the compound co-treated with dorsomorphin co-treated with 4-(5-benzo(1,3)dioxol-5-yl-4-pyridin-2-yl-1H-imidazol-2-yl)benzamide] results in increased expression of LINC00537 mRNA (PMID 27188386)
- [NOG protein co-treated with the compound co-treated with dorsomorphin co-treated with 4-(5-benzo(1,3)dioxol-5-yl-4-pyridin-2-yl-1H-imidazol-2-yl)benzamide] results in increased expression of LINC00540 mRNA (PMID 27188386)
- [NOG protein co-treated with the compound co-treated with dorsomorphin co-treated with 4-(5-benzo(1,3)dioxol-5-yl-4-pyridin-2-yl-1H-imidazol-2-yl)benzamide] results in increased expression of LINC00597 mRNA (PMID 27188386)
- [NOG protein co-treated with the compound co-treated with dorsomorphin co-treated with 4-(5-benzo(1,3)dioxol-5-yl-4-pyridin-2-yl-1H-imidazol-2-yl)benzamide] results in decreased expression of LINC00623 mRNA (PMID 27188386)
- [NOG protein co-treated with the compound co-treated with dorsomorphin co-treated with 4-(5-benzo(1,3)dioxol-5-yl-4-pyridin-2-yl-1H-imidazol-2-yl)benzamide] results in increased expression of LINC00632 mRNA (PMID 27188386)
- [NOG protein co-treated with the compound co-treated with dorsomorphin co-treated with 4-(5-benzo(1,3)dioxol-5-yl-4-pyridin-2-yl-1H-imidazol-2-yl)benzamide] results in increased expression of LINC00645 mRNA (PMID 27188386)
- [NOG protein co-treated with the compound co-treated with dorsomorphin co-treated with 4-(5-benzo(1,3)dioxol-5-yl-4-pyridin-2-yl-1H-imidazol-2-yl)benzamide] results in increased expression of LINC00662 mRNA (PMID 27188386)
- [NOG protein co-treated with the compound co-treated with dorsomorphin co-treated with 4-(5-benzo(1,3)dioxol-5-yl-4-pyridin-2-yl-1H-imidazol-2-yl)benzamide] results in decreased expression of LINC00663 mRNA (PMID 27188386)
- [NOG protein co-treated with the compound co-treated with dorsomorphin co-treated with 4-(5-benzo(1,3)dioxol-5-yl-4-pyridin-2-yl-1H-imidazol-2-yl)benzamide] results in decreased expression of LINC00847 mRNA (PMID 27188386)
- [NOG protein co-treated with the compound co-treated with dorsomorphin co-treated with 4-(5-benzo(1,3)dioxol-5-yl-4-pyridin-2-yl-1H-imidazol-2-yl)benzamide] results in increased expression of LINC00900 mRNA (PMID 27188386)
- [NOG protein co-treated with the compound co-treated with dorsomorphin co-treated with 4-(5-benzo(1,3)dioxol-5-yl-4-pyridin-2-yl-1H-imidazol-2-yl)benzamide] results in increased expression of LINC00942 mRNA (PMID 27188386)
- [NOG protein co-treated with the compound co-treated with dorsomorphin co-treated with 4-(5-benzo(1,3)dioxol-5-yl-4-pyridin-2-yl-1H-imidazol-2-yl)benzamide] results in increased expression of LINC00992 mRNA (PMID 27188386)

Compound: Valproic Acid (MeSH D014635)
